Complement activation cascades and functions
Complement Evasion: An Effective Strategy That Parasites Utilize to Survive in the Host. Shuai Shao, et al. Front Microbiol. 2019;10:532. PMC6435963, FIGURE 1

Complement activation cascades and functions. (A) Immune complex (IC) activates the classical pathway through activating C1 complex (C1qr2s2). (B) PRMs such as MBL, ficolins and collectins, found in complexes with serine proteases (MASPs), bind to pathogen-associated molecular patterns (PAMPs) on the pathogen surface to activate the lectin pathway. Activation of the classical and lectin pathway leads to cleavage of C4 and C2 to form a C3 convertase (C4b2a). (C) The alternative pathway is initiated spontaneously by hydrolyzing C3 into C3(H2O) with factors FB, FD and FP. This leads to the formation of C3 convertases of the alternative pathway [C3(H2O)Bb or C3bBb]. Complement activation then comes to a core stage that C3 convertase cleave C3 into the anaphylatoxin C3a and the opsonin C3b. C3b then participates in the formation of the classical and lectin pathway C5 convertase (C4b2a3b) and the alternative pathway C5 convertase (C3bBbC3b). C5 convertase cleave C5 into the anaphylatoxin C5a and C5b. Afterwards, C5b assembles with C6, C7, C8, and multiple C9 molecules on the target surface to form MAC (C5b-9). MAC is a 10-nm aperture inserting into the target membrane, which results in the lysis of invading pathogens. The anaphylatoxins C3a and C5a bind to their corresponding receptors, C3aR and C5aR, to mediate inflammation. C3b triggers opsonization which facilitate phagocytic removal of the target. Complement modulates a variety of immune activities and acts as a linker between the native and the adaptive immune response such as augmentation of antibody response and enhancement of immunologic memory.

Automatic matches of the figure's words to Homo sapiens gene names (unchecked): MASP1, MASP2, C4A, C3
